fabp4a (ZFIN:ZDB-GENE-040912-132)
Organism: Danio rerio
Type: Gene Ontology causal activity model

Annotated activities:
- fabp4a acts causally upstream of or within eye development [PMID 27834346]
Other statements:
- fabp4a has no recorded location [GO_REF:0000015]